A biochemical reaction

Equation
Sucrose + 1,3-alpha-D-Glucan(n) <=> D-Fructose + 1,3-alpha-D-Glucan(n+1)

Compounds
Sucrose (C00089, C12H22O11)
D-Fructose (C00095, C6H12O6)
1,3-alpha-D-Glucan (C02616, (C6H10O5)n)

Name of this reaction: sucrose:(1->3)-alpha-D-glucan 3-alpha-D-glucosyltransferase
KEGG reaction R12527

Enzymes
mutansucrase (EC 2.4.1.372)

Cross-references
RHEA: 59095
